ALDH7A1 protects against ferroptosis by generating membrane NADH, thereby supporting AIFM2 activity (Human).
GO-CAM causal activity model. Organism: Homo sapiens.

Activities in causal order:
1. protein serine/threonine kinase activity, enabled by PRKAA1 [direct assay: PMID 40233740]
   input: ALDH7A1 [PMID 40233740]
   part of: protein localization to plasma membrane (part of negative regulation of ferroptosis) [PMID 40233740]
   directly positively regulates (+) step 3 (ALDH7A1 oxidoreductase activity, acting on NAD(P)H, quinone or similar compound as acceptor) [direct assay: PMID 40233740]; step 2 (ALDH7A1 oxidoreductase activity, acting on NAD(P)H, quinone or similar compound as acceptor) [direct assay: PMID 40233740]
2. oxidoreductase activity, acting on NAD(P)H, quinone or similar compound as acceptor, enabled by ALDH7A1 [direct assay: PMID 40233740]
   malonaldehyde + NAD(1-) => NADH(2-) + 3-oxopropanoate [PMID 40233740]
   occurs in: plasma membrane [PMID 40233740]
   part of: negative regulation of ferroptosis [PMID 40233740]
   provides input for step 4 (AIFM2 oxidoreductase activity, acting on NAD(P)H, quinone or similar compound as acceptor) [direct assay: PMID 40233740]
3. oxidoreductase activity, acting on NAD(P)H, quinone or similar compound as acceptor, enabled by ALDH7A1 [direct assay: PMID 40233740]
   NAD(1-) + (E)-4-hydroxynon-2-enal => NADH(2-) + (E)-4-hydroxynon-2-enoate [PMID 40233740]
   occurs in: plasma membrane [PMID 40233740]
   part of: negative regulation of ferroptosis [PMID 40233740]
   provides input for step 4 (AIFM2 oxidoreductase activity, acting on NAD(P)H, quinone or similar compound as acceptor) [direct assay: PMID 40233740]
4. oxidoreductase activity, acting on NAD(P)H, quinone or similar compound as acceptor, enabled by AIFM2 [direct assay: PMID 31634899]
   coenzyme Q10 + NADH(2-) => ubiquinol-10 [PMID 31634899]
   occurs in: plasma membrane [PMID 40233740]
   part of: negative regulation of ferroptosis [PMID 31634899, PMID 40233740]

Gene products: AIFM2, ALDH7A1, PRKAA1